Relations of Homo sapiens SMARCAL1 in Comparative Toxicogenomics Database, through Pathway Commons
Pathway Commons computed the links between genes from records about chemicals. Many just mean that two genes share a chemical or a treatment in the cited papers.

SMARCAL1 is affected by (+)-catechin [PMID 24763279]; (-)-epigallocatechin 3-gallate [PMID 22079256]; 2-methylcholine [PMID 21179406]; 5-aza-2'-deoxycytidine [PMID 23300844]; CGP 52608 [PMID 28238834]; FR900359 [PMID 37730182]; N(alpha)-methyl-L-tryptophan [PMID 31054353]; Resveratrol [PMID 23557933]; benzo[a]pyrene [PMID 27901495]; caffeine [PMID 35688186]; cisplatin [PMID 23300844]; copper(II) sulfate [PMID 19549813]; cyclosporin A [PMID 20106945]; fulvestrant [PMID 31601247]; geraniol [PMID 27683099]; ivermectin [PMID 32959892]; lead(0) [PMID 28903495]; paracetamol [PMID 21420995, 33387578]; potassium chromate [PMID 22079256]; temozolomide [PMID 31758290].
SMARCAL1 is in a complex with RORA.